Automatic matches of the figure's words to Homo sapiens gene names (unchecked): F2, TSC2, TSC1, TBC1D7, RHEB
Automatic matches of the figure's words to Mus musculus gene names (unchecked): F2, Tsc2, Tsc1, Tbc1d7, Rheb

Caption: AMPK and mTOR signaling pathway. When energy is insufficient, AMPK can be activated to increase the intake of fatty acids and glucose, inhibit glycogen synthesis, promote fatty acid oxidation and increase energy production. At the same time, it can promote the synthesis of mitochondria by regulating PGC-α. AMPK activation, hypoxia conditions and insulin can also inhibit mTORC1 activation, so as to regulate fatty acid metabolism, protein synthesis, autophagy, etc. Insulin can also directly activate mTORC2, regulate cell survival and cytoskeleton formation.
Paper: Energy metabolism disorders and potential therapeutic drugs in heart failure. Yanan He, et al. Acta Pharm Sin B. 2021 May;11(5):1098-1116. PMC8144890, F3
Pathway figure: Energy metabolism disorders and potential therapeutic drugs in heart failure
